# Naringenin chalcone + UDP-glucose <=> Phlorizin chalcone + UDP
KEGG reaction R08013

Equation:
Naringenin chalcone + UDP-glucose <=> Phlorizin chalcone + UDP

Compounds:
- UDP (C00015, C9H14N2O12P2)
- UDP-glucose (C00029, C15H24N2O17P2)
- Naringenin chalcone (C06561, C15H12O5)
- Phlorizin chalcone (C16406, C21H22O10)

Substrate-product pairs:
- UDP / UDP-glucose (RC00005)
- Naringenin chalcone / Phlorizin chalcone (RC00171)

Pathways:
- Flavonoid biosynthesis (map00941)

Enzymes:
- (EC 2.4.1.-)

Orthologs:
- chalcononaringenin 2'-O-glucosyltransferase (DICGT, K13078)

Comment:
- chalcone 2'-O-glucosyltransferase
